Transport Inner Membrane in Escherichia coli O157:H7 str. Sakai
Subsystem of iECs_1301, a genome-scale metabolic model of Escherichia coli O157:H7 str. Sakai. It holds 5 reactions and 2 genes.

reaction | equation | compartment | EC | gene rule | PMID
AIRStpp: Aminoimidazole riboside facilitated transport periplasm | Aminoimidazole-riboside [periplasm] <-> Aminoimidazole-riboside [cytosol] | several | - | - | -
TARTRtpp: Tartrate facilitated transport periplasm | L-tartrate [periplasm] <-> L-tartrate [cytosol] | several | - | - | -
CYSIabcpp: L cystine uptake via ABC system periplasm | ATP [cytosol] + L Cystine [periplasm] + H2O [cytosol] -> ADP [cytosol] + L Cystine [cytosol] + H+ [cytosol] + Phosphate [cytosol] | several | 3.6.3.21 | - | -
OAAt2_2pp: Oxaloacetate transport via proton symport 2 H  periplasm | 2 H+ [periplasm] + Oxaloacetate [periplasm] -> 2 H+ [cytosol] + Oxaloacetate [cytosol] | several | - | ECs4408 | -
4HOXPACt2pp: 4 hydroxyphenylacetate transport in via proton symport periplasm | 4-Hydroxyphenylacetate [periplasm] + H+ [periplasm] -> 4-Hydroxyphenylacetate [cytosol] + H+ [cytosol] | several | - | ECs3134 | -

Genes: ECs4408, ECs3134